Pathway: thiamine diphosphate biosynthesis
Organism: Escherichia coli (strain K12 / DH10B)

Class: Cofactor biosynthesis

Member: Phosphomethylpyrimidine synthase, gene thiC (ECDH10B_4183), UniProt B1XBZ7, EC 4.1.99.17
  5-amino-1-(5-phospho-beta-D-ribosyl)imidazole + S-adenosyl-L-methionine = 4-amino-2-methyl-5-(phosphooxymethyl)pyrimidine + CO + 5'-deoxyadenosine + formate + L-methionine + 3 H(+) [RHEA:24840]
  Cofactors: [4Fe-4S] cluster
  Evidence for the pathway: by sequence model
Member: Thiazole synthase, gene thiG (ECDH10B_4179), UniProt B1XBZ3, EC 2.8.1.10
  [ThiS sulfur-carrier protein]-C-terminal-Gly-aminoethanethioate + 2-iminoacetate + 1-deoxy-D-xylulose 5-phosphate = [ThiS sulfur-carrier protein]-C-terminal Gly-Gly + 2-[(2R,5Z)-2-carboxy-4-methylthiazol-5(2H)-ylidene]ethyl phosphate + 2 H2O + H(+) [RHEA:26297]
  Location: Cytoplasm
  Function: Catalyzes the rearrangement of 1-deoxy-D-xylulose 5-phosphate (DXP) to produce the thiazole phosphate moiety of thiamine. Sulfur is provided by the thiocarboxylate moiety of the carrier protein ThiS. In vitro, sulfur can be provided by H(2)S.
  Evidence for the pathway: by sequence model
Member: tRNA sulfurtransferase, gene thiI (ECDH10B_0379), UniProt B1XF11, EC 2.8.1.4
  [ThiI sulfur-carrier protein]-S-sulfanyl-L-cysteine + a uridine in tRNA + 2 reduced [2Fe-2S]-[ferredoxin] + ATP + H(+) = [ThiI sulfur-carrier protein]-L-cysteine + a 4-thiouridine in tRNA + 2 oxidized [2Fe-2S]-[ferredoxin] + AMP + diphosphate [RHEA:24176]
  [ThiS sulfur-carrier protein]-C-terminal Gly-Gly-AMP + S-sulfanyl-L-cysteinyl-[cysteine desulfurase] + AH2 = [ThiS sulfur-carrier protein]-C-terminal-Gly-aminoethanethioate + L-cysteinyl-[cysteine desulfurase] + A + AMP + 2 H(+) [RHEA:43340]
  Location: Cytoplasm
  Evidence for the pathway: by sequence model

Sub-pathway: 4-methyl-5-(2-phosphoethyl)-thiazole from 5-(2-hydroxyethyl)-4-methylthiazole
Step 1 of 1: Hydroxyethylthiazole kinase, gene thiM (ECDH10B_2257), UniProt B1X7J5, EC 2.7.1.50
  5-(2-hydroxyethyl)-4-methylthiazole + ATP = 4-methyl-5-(2-phosphooxyethyl)-thiazole + ADP + H(+) [RHEA:24212]
  Cofactors: Mg(2+)
  Evidence for the pathway: by sequence model

Sub-pathway: thiamine phosphate from thiamine
Step 1 of 1: Thiamine kinase, gene thiK (ECDH10B_1178), UniProt B1XA16, EC 2.7.1.89
  thiamine + ATP => thiamine phosphate + ADP + H(+) [RHEA:12012]
  Evidence for the pathway: by sequence model
